Compound: Methyl 2-diazoacetamidohexonate
KEGG compound C01223

[Properties]
- Formula: C9H16N3O3
- Exact mass: 214.1192
- Mol weight: 214.24

[Cross-references]
- PubChem: 4445
- ChEBI: 6851
- J-GLOBAL: J2.731.913K
